Reaction: ADP-SUGARS + H2O = AMP + alpha-D-hexose 1-phosphate
Not balanced or not checked.
Compounds:
- ADP-SUGARS (MNXM726380; seedM:cpd22245), C10H12N5O10P2*, charge -2, SMILES [*]OP(=O)([O-])OP(=O)([O-])OC[C@H]1O[C@@H](N2C=NC3=C(N)N=CN=C32)[C@H](O)[C@@H]1O
- H2O (WATER; mnx:WATER), H2O, charge 0, SMILES [H]O[H]
- AMP (MNXM728294; chebi:456215), C10H12N5O7P, charge -2, SMILES NC1=NC=NC2=C1N=CN2[C@@H]1O[C@H](COP(=O)([O-])[O-])[C@@H](O)[C@H]1O
- alpha-D-hexose 1-phosphate (MNXM733627; chebi:57734), C6H11O9P, charge -2, SMILES O=P([O-])([O-])O[C@H]1O[C@H](CO)C(O)C(O)C1O

The same reaction in each source database:
- ModelSEED: H2O + ADP-SUGARS = AMP + Alpha-D-aldose-1-phosphates

Names: adenosine diphosphosugar pyrophosphatase; ADP-sugar diphosphatase; ADP-sugar pyrophosphatase; ADP-sugar sugarphosphohydrolase; ADPSUGPPHOSPHAT-RXN.c
EC numbers: 3.6.1.21 (ADP-sugar diphosphatase)
Source identifiers: ModelSEED rxn19078
MetaNetX MNXR175267
